Reaction: Acetylpseudotropine (MNXM65130) = tropine (MNXM733338)
Not balanced or not checked.
Compounds:
- Acetylpseudotropine (MNXM65130; chebi:31167), C10H17NO2, charge 0, SMILES CC(=O)OC1CC2CCC(C1)N2C
- tropine (MNXM733338; chebi:57554), C8H16NO, charge 1, SMILES C[NH+]1[C@@H]2CC[C@H]1C[C@@H](O)C2

The same reaction in each source database:
- ModelSEED: Tropine = Acetyltropine

Names: branched chain alpha-keto acid dehydrogenase E2 subunit (din3); R_R06735_c
EC numbers: 2.3.1.-
Source identifiers: ModelSEED rxn04566
MetaNetX MNXR151573
